Curated chemical-gene interactions, Comparative Toxicogenomics Database
Organism: Oryzias melastigma

The compound affects the expression of mRNA:
- ESR1, VTG2 (PMID 28407592)

The compound results in decreased expression of mRNA:
- LCE (PMID 28407592)

Effects on cell and tissue processes:
- the compound results in decreased hatching, in Embryo, Nonmammalian (PMID 28407592)
- the compound results in increased heart contraction, in Embryo, Nonmammalian (PMID 28407592)
- the compound results in decreased testosterone biosynthetic process, in Body Regions (PMID 28407592)

Compound: tetrachlorodian (MeSH C041181)
